Reaction: alpha-D-Glucose 1-phosphate <-> alpha-D-Glucose 6-phosphate (SABIO-RK)

Bacillus cereus: phosphoglucomutase (EC 5.4.2.2). Source: Phosphoglucomutase. II. Preparation and properties of phosphoglucomutases from Micrococcuus lysodeikticus and Bacillus cereus (PMID 4958574).
  alpha-D-Glucose 1-phosphate => alpha-D-Glucose 6-phosphate; cofactor alpha-D-Glucose 1,6-bisphosphate, Mg2+; pH 8.4, 30 °C; concentration(alpha-D-Glucose 1,6-bisphosphate) 1e-07 to 6e-07 M, concentration(Mg2+) 0.002 M, Km(alpha-D-Glucose 1-phosphate) 2e-05 M, concentration(alpha-D-Glucose 1-phosphate) 1.25e-05 to 5e-05 M
  alpha-D-Glucose 1-phosphate => alpha-D-Glucose 6-phosphate; cofactor Mg2+, alpha-D-Glucose 1,6-bisphosphate; rate law Substrate inhibition; pH 8.4, 30 °C; concentration(Mg2+) 0.002 M, Km(alpha-D-Glucose 1,6-bisphosphate) 6e-08 M, concentration(alpha-D-Glucose 1,6-bisphosphate) 1.25e-07 to 5e-07 M, concentration(alpha-D-Glucose 1-phosphate) 1e-05 to 6e-05 M
  alpha-D-Glucose 1-phosphate => alpha-D-Glucose 6-phosphate; inhibited by Hg2+; cofactor Mg2+, alpha-D-Glucose 1,6-bisphosphate; concentration(Mg2+) 0.002 M, IC50(Hg2+) 5e-05 M, concentration(alpha-D-Glucose 1,6-bisphosphate) 1e-05 M, concentration(alpha-D-Glucose 1-phosphate) 0.004 M
Bacillus subtilis: phosphoglucomutase (EC 5.4.2.2), pgcA (P18159). Source: Regulation of glucosylation of teichoic acid. II. Partial characterization of phosphoglucomutase in Bacillus subtilis 168 (PMID 4212311).
  alpha-D-Glucose 1-phosphate => alpha-D-Glucose 6-phosphate; cofactor D-Glucose 1,6-bisphosphate; rate law Michaelis-Menten; recombinant; pH 8.3, 30 °C; Km(alpha-D-Glucose 1-phosphate) 4.55e-05 M, concentration(D-Glucose 1,6-bisphosphate) 1.5e-05 M
  alpha-D-Glucose 1-phosphate => alpha-D-Glucose 6-phosphate; cofactor D-Glucose 1,6-bisphosphate; rate law Michaelis-Menten; recombinant; pH 8.3, 30 °C; Km(alpha-D-Glucose 1-phosphate) 4.8e-05 M, concentration(D-Glucose 1,6-bisphosphate) 7.5e-05 M
  alpha-D-Glucose 1-phosphate => alpha-D-Glucose 6-phosphate; cofactor D-Glucose 1,6-bisphosphate; rate law Michaelis-Menten; recombinant; pH 8.3, 30 °C; Km(alpha-D-Glucose 1-phosphate) 4.25e-05 M, concentration(D-Glucose 1,6-bisphosphate) 1.5e-06 M
  alpha-D-Glucose 1-phosphate => alpha-D-Glucose 6-phosphate; cofactor D-Glucose 1,6-bisphosphate; rate law Michaelis-Menten; recombinant; pH 8.3, 30 °C; concentration(D-Glucose 1,6-bisphosphate) 1.5e-05 M, Km(alpha-D-Glucose 1-phosphate) 0.00011 M
  alpha-D-Glucose 1-phosphate => alpha-D-Glucose 6-phosphate; cofactor D-Glucose 1,6-bisphosphate; rate law Michaelis-Menten; recombinant; pH 8.3, 30 °C; concentration(D-Glucose 1,6-bisphosphate) 7.5e-06 M, Km(alpha-D-Glucose 1-phosphate) 9.2e-05 M
  alpha-D-Glucose 1-phosphate => alpha-D-Glucose 6-phosphate; cofactor D-Glucose 1,6-bisphosphate; rate law Michaelis-Menten; recombinant; pH 8.3, 30 °C; concentration(D-Glucose 1,6-bisphosphate) 1.5e-06 M, Km(alpha-D-Glucose 1-phosphate) 0.00012 M
  alpha-D-Glucose 1-phosphate => alpha-D-Glucose 6-phosphate; cofactor D-Glucose 1,6-bisphosphate; rate law Michaelis-Menten; recombinant; pH 8.3, 30 °C; Km(D-Glucose 1,6-bisphosphate) 4.55e-07 M, concentration(alpha-D-Glucose 1-phosphate) 0.0001 M
  alpha-D-Glucose 1-phosphate => alpha-D-Glucose 6-phosphate; cofactor D-Glucose 1,6-bisphosphate; rate law Michaelis-Menten; recombinant; pH 8.3, 30 °C; Km(D-Glucose 1,6-bisphosphate) 4.55e-07 M, concentration(alpha-D-Glucose 1-phosphate) 5e-05 M
  alpha-D-Glucose 1-phosphate => alpha-D-Glucose 6-phosphate; cofactor D-Glucose 1,6-bisphosphate; rate law Michaelis-Menten; recombinant; pH 8.3, 30 °C; concentration(alpha-D-Glucose 1-phosphate) 2e-05 M, Km(D-Glucose 1,6-bisphosphate) 5.3e-07 M
  alpha-D-Glucose 1-phosphate => alpha-D-Glucose 6-phosphate; cofactor D-Glucose 1,6-bisphosphate; rate law Michaelis-Menten; recombinant; pH 8.3, 30 °C; concentration(alpha-D-Glucose 1-phosphate) 0.0001 M, Km(D-Glucose 1,6-bisphosphate) 1.24e-06 M
  alpha-D-Glucose 1-phosphate => alpha-D-Glucose 6-phosphate; cofactor D-Glucose 1,6-bisphosphate; rate law Michaelis-Menten; recombinant; pH 8.3, 30 °C; Km(D-Glucose 1,6-bisphosphate) 8.8e-07 M, concentration(alpha-D-Glucose 1-phosphate) 5e-05 M
  alpha-D-Glucose 1-phosphate => alpha-D-Glucose 6-phosphate; cofactor D-Glucose 1,6-bisphosphate; rate law Michaelis-Menten; recombinant; pH 8.3, 30 °C; concentration(alpha-D-Glucose 1-phosphate) 2e-05 M, Km(D-Glucose 1,6-bisphosphate) 2.32e-06 M
  alpha-D-Glucose 1-phosphate => alpha-D-Glucose 6-phosphate; inhibited by UTP; cofactor D-Glucose 1,6-bisphosphate; IC50(UTP) 1.7e-05 M, concentration(UTP) 0.001 M, concentration(alpha-D-Glucose 6-phosphate) 0.00035 M, concentration(Enzyme) 0.0056 mg/ml, concentration(D-Glucose 1,6-bisphosphate) 1.7e-05 M
  alpha-D-Glucose 1-phosphate => alpha-D-Glucose 6-phosphate; inhibited by UTP; cofactor D-Glucose 1,6-bisphosphate; concentration(alpha-D-Glucose 6-phosphate) 0.00035 M, concentration(UTP) 0.001 M, concentration(Enzyme) 0.0056 mg/ml, concentration(D-Glucose 1,6-bisphosphate) 1.7e-05 M, IC50(UTP) 1.1e-05 M
  alpha-D-Glucose 1-phosphate => alpha-D-Glucose 6-phosphate; inhibited by GTP; cofactor D-Glucose 1,6-bisphosphate; concentration(alpha-D-Glucose 6-phosphate) 0.00035 M, concentration(D-Glucose 1,6-bisphosphate) 1.7e-05 M, IC50(GTP) 1.5e-05 M, concentration(GTP) 0.001 M, concentration(Enzyme) 0.0056 mg/ml
Drosophila melanogaster: phosphoglucomutase (EC 5.4.2.2), Pgm1 (Q9VUY9). Source: Properties of the two common electrophoretic variants of phosphoglucomutase in Drosophila melanogaster (PMID 44190).
  alpha-D-Glucose 1-phosphate => alpha-D-Glucose 6-phosphate; activated by alpha-D-Glucose 1,6-bisphosphate; pH 6, 30 °C; concentration(alpha-D-Glucose 1-phosphate) 0 to 0.004 M, Vmax 0.0005467 mol s^-1 g^-1, concentration(alpha-D-Glucose 1,6-bisphosphate) 5e-05 M, Km(alpha-D-Glucose 1-phosphate) 0.00014 M
  alpha-D-Glucose 1-phosphate => alpha-D-Glucose 6-phosphate; activated by alpha-D-Glucose 1,6-bisphosphate; pH 7.4, 30 °C; concentration(alpha-D-Glucose 1,6-bisphosphate) 5e-05 M, concentration(alpha-D-Glucose 1-phosphate) 0 to 0.004 M, Vmax 0.00215 mol s^-1 g^-1, Km(alpha-D-Glucose 1-phosphate) 0.000158 M
  alpha-D-Glucose 1-phosphate => alpha-D-Glucose 6-phosphate; activated by alpha-D-Glucose 1,6-bisphosphate; pH 7.4, 30 °C; concentration(alpha-D-Glucose 1,6-bisphosphate) 5e-05 M, Km(alpha-D-Glucose 1-phosphate) 0.0001124 M, Vmax 0.002015 mol s^-1 g^-1, concentration(alpha-D-Glucose 1-phosphate) 0 to 0.004 M
  alpha-D-Glucose 1-phosphate => alpha-D-Glucose 6-phosphate; activated by alpha-D-Glucose 1,6-bisphosphate; pH 6, 30 °C; concentration(alpha-D-Glucose 1-phosphate) 0 to 0.004 M, Km(alpha-D-Glucose 1-phosphate) 0.0001422 M, concentration(alpha-D-Glucose 1,6-bisphosphate) 5e-05 M, Vmax 0.0005833 mol s^-1 g^-1
  alpha-D-Glucose 1-phosphate => alpha-D-Glucose 6-phosphate; activated by alpha-D-Glucose 1,6-bisphosphate; pH 6, 30 °C; concentration(alpha-D-Glucose 1,6-bisphosphate) 0 to 5e-05 M, Vmax 0.0003467 mol s^-1 g^-1, Km(alpha-D-Glucose 1,6-bisphosphate) 4.4e-06 M, concentration(alpha-D-Glucose 1-phosphate) 0.004 M
  alpha-D-Glucose 1-phosphate => alpha-D-Glucose 6-phosphate; activated by alpha-D-Glucose 1,6-bisphosphate; pH 7.4, 30 °C; concentration(alpha-D-Glucose 1,6-bisphosphate) 0 to 5e-05 M, concentration(alpha-D-Glucose 1-phosphate) 0.004 M, Km(alpha-D-Glucose 1,6-bisphosphate) 4.4e-06 M, Vmax 0.00185 mol s^-1 g^-1
  alpha-D-Glucose 1-phosphate => alpha-D-Glucose 6-phosphate; activated by alpha-D-Glucose 1,6-bisphosphate; pH 7.4, 30 °C; concentration(alpha-D-Glucose 1-phosphate) 0.004 M, Km(alpha-D-Glucose 1,6-bisphosphate) 4.2e-06 M, concentration(alpha-D-Glucose 1,6-bisphosphate) 0 to 5e-05 M, Vmax 0.001667 mol s^-1 g^-1
  alpha-D-Glucose 1-phosphate => alpha-D-Glucose 6-phosphate; activated by alpha-D-Glucose 1,6-bisphosphate; pH 6, 30 °C; Vmax 0.0002417 mol s^-1 g^-1, Km(alpha-D-Glucose 1,6-bisphosphate) 2.17e-05 M, concentration(alpha-D-Glucose 1,6-bisphosphate) 0 to 5e-05 M, concentration(alpha-D-Glucose 1-phosphate) 0.004 M
Homo sapiens: phosphoglucomutase (EC 5.4.2.2).
  alpha-D-Glucose 1-phosphate => alpha-D-Glucose 6-phosphate; pH 7.6, 37 °C; Km(alpha-D-Glucose 1-phosphate) 4.9e-05 M
  alpha-D-Glucose 1-phosphate => alpha-D-Glucose 6-phosphate; pH 7.6, 37 °C; concentration(alpha-D-Glucose 1,6-bisphosphate) 0.00025 M, Km(alpha-D-Glucose 1-phosphate) 4.5e-05 M
  alpha-D-Glucose 1-phosphate => alpha-D-Glucose 6-phosphate; pH 7.6, 37 °C; Km(alpha-D-Glucose 1-phosphate) 1.9e-05 M, concentration(alpha-D-Glucose 1,6-bisphosphate) 0.00034 M
  alpha-D-Glucose 1-phosphate => alpha-D-Glucose 6-phosphate; pH 7.6, 37 °C; concentration(alpha-D-Glucose 1,6-bisphosphate) 0.00019 M, Km(alpha-D-Glucose 1-phosphate) 0.00049 M
  alpha-D-Glucose 1-phosphate => alpha-D-Glucose 6-phosphate; pH 7.6, 37 °C; Km(alpha-D-Glucose 1-phosphate) 0.0016 M
Homo sapiens: phosphoglucomutase (EC 5.4.2.2), PGM3 (O95394). Source: A kinetic study of the isozymes determined by the three human phosphoglucomutase loci PGM1, PGM2, and PGM3 (PMID 4829444).
  alpha-D-Glucose 1-phosphate => alpha-D-Glucose 6-phosphate; tissue erythrocyte; cofactor alpha-D-Glucose 1,6-bisphosphate; pH 7.6, 37 °C; Km(alpha-D-Glucose 1-phosphate) 0.018 M, concentration(alpha-D-Glucose 1,6-bisphosphate) 0.00034 M
  alpha-D-Glucose 1-phosphate => alpha-D-Glucose 6-phosphate; tissue erythrocyte; cofactor alpha-D-Glucose 1,6-bisphosphate; pH 7.6, 37 °C; Km(alpha-D-Glucose 1-phosphate) 0.036 M, concentration(alpha-D-Glucose 1,6-bisphosphate) 0.00025 M
  alpha-D-Glucose 1-phosphate => alpha-D-Glucose 6-phosphate; tissue erythrocyte; cofactor alpha-D-Glucose 1,6-bisphosphate; pH 7.6, 37 °C; Km(alpha-D-Glucose 1-phosphate) 0.017 M, concentration(alpha-D-Glucose 1,6-bisphosphate) 0.00019 M
  alpha-D-Glucose 1-phosphate => alpha-D-Glucose 6-phosphate; tissue erythrocyte; pH 7.6, 37 °C; Km(alpha-D-Glucose 1-phosphate) 0.031 M
  alpha-D-Glucose 1-phosphate => alpha-D-Glucose 6-phosphate; tissue erythrocyte; inhibited by alpha-D-Ribose 1-phosphate; rate law Competitive inhibition; pH 7.6, 37 °C; concentration(alpha-D-Ribose 1-phosphate) 0 to 0.01 M, Ki(alpha-D-Ribose 1-phosphate) 0.027 M, concentration(alpha-D-Glucose 1-phosphate) 0.005 to 0.05 M
Homo sapiens: phosphoglucomutase (EC 5.4.2.2), PGM1 (P36871). Source: Compromised catalysis and potential folding defects in in vitro studies of missense mutants associated with hereditary phosphoglucomutase 1 deficiency (PMID 25288802).
  alpha-D-Glucose 1-phosphate => alpha-D-Glucose 6-phosphate; activated by alpha-D-Glucose 1,6-bisphosphate; cofactor Mg2+; rate law Michaelis-Menten; recombinant; pH 7.4, 25 °C; Km(alpha-D-Glucose 1-phosphate) 8e-05 ± 4e-06 M, kcat/Km(alpha-D-Glucose 1-phosphate) 1.8e+06 ± 1e+05 M^-1 s^-1, kcat 143 ± 2 s^-1, concentration(alpha-D-Glucose 1-phosphate) 2.5e-06 to 0.0008 M, concentration(unknown compound) 7.8e-09 M, concentration(Mg2+) 0.0015 M, concentration(alpha-D-Glucose 1,6-bisphosphate) 1e-06 M
  alpha-D-Glucose 1-phosphate => alpha-D-Glucose 6-phosphate; activated by alpha-D-Glucose 1,6-bisphosphate; cofactor Mg2+; concentration(Enzyme) 7.8e-07 M, concentration(alpha-D-Glucose 1,6-bisphosphate) 1e-06 M, concentration(alpha-D-Glucose 1-phosphate) 2.5e-06 to 0.0008 M, concentration(Mg2+) 0.0015 M, kcat 0.685 ± 0.009 s^-1, kcat/Km(alpha-D-Glucose 1-phosphate) 5300 ± 200 M^-1 s^-1, Km(alpha-D-Glucose 1-phosphate) 0.00013 ± 5e-06 M
  alpha-D-Glucose 1-phosphate => alpha-D-Glucose 6-phosphate; activated by alpha-D-Glucose 1,6-bisphosphate; cofactor Mg2+; kcat/Km(alpha-D-Glucose 1-phosphate) 8500 ± 600 M^-1 s^-1, concentration(Enzyme) 7.8e-07 M, kcat 0.197 ± 0.002 s^-1, concentration(Mg2+) 0.0015 M, concentration(alpha-D-Glucose 1-phosphate) 2.5e-06 to 0.0008 M, Km(alpha-D-Glucose 1-phosphate) 2.33e-05 ± 1.5e-06 M, concentration(alpha-D-Glucose 1,6-bisphosphate) 1e-06 M
  alpha-D-Glucose 1-phosphate => alpha-D-Glucose 6-phosphate; activated by alpha-D-Glucose 1,6-bisphosphate; cofactor Mg2+; concentration(alpha-D-Glucose 1-phosphate) 2.5e-06 to 0.0008 M, concentration(Mg2+) 0.0015 M, concentration(Enzyme) 1.56e-08 M, concentration(alpha-D-Glucose 1,6-bisphosphate) 1e-06 M, kcat 36 ± 0.6 s^-1, Km(alpha-D-Glucose 1-phosphate) 4.1e-05 ± 3e-06 M, kcat/Km(alpha-D-Glucose 1-phosphate) 8.8e+05 ± 7e+04 M^-1 s^-1
  alpha-D-Glucose 1-phosphate => alpha-D-Glucose 6-phosphate; activated by alpha-D-Glucose 1,6-bisphosphate; cofactor Mg2+; concentration(Mg2+) 0.0015 M, kcat 0.368 ± 0.004 s^-1, kcat/Km(alpha-D-Glucose 1-phosphate) 6600 ± 400 M^-1 s^-1, concentration(Enzyme) 7.8e-07 M, concentration(alpha-D-Glucose 1,6-bisphosphate) 1e-06 M, concentration(alpha-D-Glucose 1-phosphate) 2.5e-06 to 0.0008 M, Km(alpha-D-Glucose 1-phosphate) 5.6e-05 ± 3e-06 M
  alpha-D-Glucose 1-phosphate => alpha-D-Glucose 6-phosphate; activated by alpha-D-Glucose 1,6-bisphosphate; cofactor Mg2+; kcat 3 ± 0.1 s^-1, concentration(alpha-D-Glucose 1,6-bisphosphate) 1e-06 M, concentration(Mg2+) 0.0015 M, Km(alpha-D-Glucose 1-phosphate) 0.000115 ± 1e-05 M, kcat/Km(alpha-D-Glucose 1-phosphate) 2.6e+04 ± 2000 M^-1 s^-1, concentration(Enzyme) 7.8e-07 M, concentration(alpha-D-Glucose 1-phosphate) 2.5e-06 to 0.0008 M
  alpha-D-Glucose 1-phosphate => alpha-D-Glucose 6-phosphate; activated by alpha-D-Glucose 1,6-bisphosphate; cofactor Mg2+; kcat 1.54 ± 0.04 s^-1, concentration(Mg2+) 0.0015 M, kcat/Km(alpha-D-Glucose 1-phosphate) 9100 ± 800 M^-1 s^-1, concentration(Enzyme) 7.8e-07 M, Km(alpha-D-Glucose 1-phosphate) 0.00017 ± 1.4e-05 M, concentration(alpha-D-Glucose 1,6-bisphosphate) 1e-06 M, concentration(alpha-D-Glucose 1-phosphate) 2.5e-06 to 0.0008 M
  alpha-D-Glucose 1-phosphate => alpha-D-Glucose 6-phosphate; activated by alpha-D-Glucose 1,6-bisphosphate; cofactor Mg2+; concentration(Enzyme) 7.8e-09 M, kcat 153 ± 1 s^-1, Km(alpha-D-Glucose 1-phosphate) 6.38e-05 ± 1.5e-06 M, kcat/Km(alpha-D-Glucose 1-phosphate) 2.4e+06 ± 6e+04 M^-1 s^-1, concentration(alpha-D-Glucose 1,6-bisphosphate) 1e-06 M, concentration(alpha-D-Glucose 1-phosphate) 2.5e-06 to 0.0008 M, concentration(Mg2+) 0.0015 M
  alpha-D-Glucose 1-phosphate => alpha-D-Glucose 6-phosphate; activated by alpha-D-Glucose 1,6-bisphosphate; cofactor Mg2+; concentration(Enzyme) 7.8e-09 M, concentration(Mg2+) 0.0015 M, kcat 162 ± 2 s^-1, Km(alpha-D-Glucose 1-phosphate) 7.5e-05 ± 4e-06 M, kcat/Km(alpha-D-Glucose 1-phosphate) 2.1e+06 ± 1e+05 M^-1 s^-1, concentration(alpha-D-Glucose 1,6-bisphosphate) 1e-06 M, concentration(alpha-D-Glucose 1-phosphate) 2.5e-06 to 0.0008 M
Homo sapiens: phosphoglucomutase (EC 5.4.2.2), PGM1 (P36871). Source: A kinetic study of the isozymes determined by the three human phosphoglucomutase loci PGM1, PGM2, and PGM3 (PMID 4829444).
  alpha-D-Glucose 1-phosphate => alpha-D-Glucose 6-phosphate; tissue erythrocyte; cofactor alpha-D-Glucose 1,6-bisphosphate; pH 7.6, 37 °C; Km(alpha-D-Glucose 1-phosphate) 5.3e-05 M, concentration(alpha-D-Glucose 1,6-bisphosphate) 0.00019 M
  alpha-D-Glucose 1-phosphate => alpha-D-Glucose 6-phosphate; tissue erythrocyte; cofactor alpha-D-Glucose 1,6-bisphosphate; pH 7.6, 37 °C; Km(alpha-D-Glucose 1-phosphate) 3.4e-05 M, concentration(alpha-D-Glucose 1,6-bisphosphate) 0.00034 M
  alpha-D-Glucose 1-phosphate => alpha-D-Glucose 6-phosphate; tissue erythrocyte; inhibited by alpha-D-Ribose 1-phosphate; rate law Competitive inhibition; pH 7.6, 37 °C; concentration(alpha-D-Glucose 1-phosphate) 0.001 to 0.01 M, concentration(alpha-D-Ribose 1-phosphate) 0 to 0.001 M, Ki(alpha-D-Ribose 1-phosphate) 0.025 M
  alpha-D-Glucose 1-phosphate => alpha-D-Glucose 6-phosphate; tissue erythrocyte; inhibited by 2,3-Bisphosphoglycerate; cofactor alpha-D-Glucose 1,6-bisphosphate; rate law Competitive inhibition; pH 7.6, 37 °C; concentration(alpha-D-Glucose 1,6-bisphosphate) 0 to 0.0001 M, concentration(2,3-Bisphosphoglycerate) 0 to 0.01 M, Ki(2,3-Bisphosphoglycerate) 0.00038 M
Homo sapiens: phosphoglucomutase (EC 5.4.2.2), PGM2 (Q96G03). Source: A kinetic study of the isozymes determined by the three human phosphoglucomutase loci PGM1, PGM2, and PGM3 (PMID 4829444).
  alpha-D-Glucose 1-phosphate => alpha-D-Glucose 6-phosphate; tissue erythrocyte; cofactor alpha-D-Glucose 1,6-bisphosphate; pH 7.6, 37 °C; concentration(alpha-D-Glucose 1,6-bisphosphate) 0.00025 M, Km(alpha-D-Glucose 1-phosphate) 0.00011 M
  alpha-D-Glucose 1-phosphate => alpha-D-Glucose 6-phosphate; tissue erythrocyte; inhibited by alpha-D-Ribose 1-phosphate; rate law Competitive inhibition; pH 7.6, 37 °C; concentration(alpha-D-Glucose 1-phosphate) 0.005 to 0.05 M, concentration(alpha-D-Ribose 1-phosphate) 0 to 0.0005 M, Ki(alpha-D-Ribose 1-phosphate) 0.00039 M
  alpha-D-Glucose 1-phosphate => alpha-D-Glucose 6-phosphate; tissue erythrocyte; inhibited by 2,3-Bisphosphoglycerate; cofactor alpha-D-Glucose 1,6-bisphosphate; rate law Competitive inhibition; pH 7.6, 37 °C; concentration(2,3-Bisphosphoglycerate) 0 to 0.01 M, Ki(2,3-Bisphosphoglycerate) 0.0003 M, concentration(alpha-D-Glucose 1,6-bisphosphate) 0 to 0.0001 M
Homo sapiens: phosphomannomutase (EC 5.4.2.8).
  alpha-D-Glucose 1-phosphate => alpha-D-Glucose 6-phosphate; rate law Michaelis-Menten; recombinant; pH 6.5, 25 °C; kcat/Km(alpha-D-Glucose 1-phosphate) 1.3e+05 M^-1 s^-1, concentration(Mg2+) 0.01 M, concentration(alpha-D-Glucose 1,6-bisphosphate) 5e-05 M, Km(alpha-D-Glucose 1-phosphate) 1.35e-05 ± 4e-07 M, kcat 1.72 ± 0.02 s^-1
Homo sapiens: phosphomannomutase (EC 5.4.2.8), PMM1 (Q92871). Source: The X-ray crystal structures of human alpha-phosphomannomutase 1 reveal the structural basis of congenital disorder of glycosylation type 1a (PMID 16540464).
  alpha-D-Glucose 1-phosphate => alpha-D-Glucose 6-phosphate; cofactor Mg2+, alpha-D-Glucose 1,6-bisphosphate; rate law Michaelis-Menten; recombinant; pH 6.5, 25 °C; kcat/Km(alpha-D-Glucose 1-phosphate) 3.8e+05 M^-1 s^-1, kcat 2.85 ± 0.06 s^-1, concentration(Mg2+) 0.01 M, Km(alpha-D-Glucose 1-phosphate) 7.5e-06 ± 8e-07 M, concentration(alpha-D-Glucose 1,6-bisphosphate) 5e-05 M
Lactococcus lactis subsp. cremoris: phosphoglucomutase (EC 5.4.2.2).
  alpha-D-Glucose 1-phosphate => alpha-D-Glucose 6-phosphate; rate law Michaelis-Menten; recombinant; pH 7.2, 30 °C; concentration(Mg2+) 0.005 M, concentration(unknown compound) 0.0067 mg/ml, Vmax 0.001088 ± 3e-05 katal g^-1, Km(alpha-D-Glucose 1-phosphate) 7.14e-05 ± 2.8e-06 M, concentration(alpha-D-Glucose 1-phosphate) 0.0075 M
  alpha-D-Glucose 1-phosphate => alpha-D-Glucose 6-phosphate; recombinant; pH 7.2, 30 °C; concentration(unknown compound) 0.0067 mg/ml, concentration(Mg2+) 0.005 M, Activation constant(alpha-D-Glucose 1,6-bisphosphate) 1.68e-05 ± 1.3e-06 M, concentration(alpha-D-Glucose 1-phosphate) 0.0075 M
  alpha-D-Glucose 1-phosphate => alpha-D-Glucose 6-phosphate; recombinant; pH 7.2, 30 °C; concentration(unknown compound) 0.0067 mg/ml, Activation constant(Mg2+) 5.26e-05 ± 5.1e-06 M, concentration(alpha-D-Glucose 1-phosphate) 0.0075 M
Micrococcus luteus: phosphoglucomutase (EC 5.4.2.2). Source: Phosphoglucomutase. II. Preparation and properties of phosphoglucomutases from Micrococcuus lysodeikticus and Bacillus cereus (PMID 4958574).
  alpha-D-Glucose 1-phosphate => alpha-D-Glucose 6-phosphate; cofactor alpha-D-Glucose 1,6-bisphosphate, Mg2+; pH 8.4, 30 °C; Km(alpha-D-Glucose 1-phosphate) 0.00013 M, concentration(alpha-D-Glucose 1-phosphate) 5e-05 to 0.0004 M, concentration(Mg2+) 0.002 M, concentration(alpha-D-Glucose 1,6-bisphosphate) 1e-07 to 1.2e-06 M
  alpha-D-Glucose 1-phosphate => alpha-D-Glucose 6-phosphate; cofactor alpha-D-Glucose 1,6-bisphosphate, Mg2+; rate law Substrate inhibition; pH 8.4, 30 °C; concentration(alpha-D-Glucose 1-phosphate) 5e-05 to 0.00015 M, Km(alpha-D-Glucose 1,6-bisphosphate) 1e-07 M, concentration(alpha-D-Glucose 1,6-bisphosphate) 5e-07 to 1e-05 M, concentration(Mg2+) 0.002 M
Pseudomonas aeruginosa: phosphoglucomutase (EC 5.4.2.2), algC (P26276). Source: The reaction of phosphohexomutase from Pseudomonas aeruginosa: structural insights into a simple processive enzyme (PMID 16595672).
  alpha-D-Glucose 1-phosphate => alpha-D-Glucose 6-phosphate; rate law Michaelis-Menten; pH 7.4; concentration(alpha-D-Glucose 1-phosphate) 1e-06 to 0.0002 M, Km(alpha-D-Glucose 1-phosphate) 2.73e-05 ± 4.5e-06 M, Vmax 7.01 ± 0.65 s^-1
  alpha-D-Glucose 1-phosphate => alpha-D-Glucose 6-phosphate; Km(alpha-D-Glucose 1-phosphate) 1.32e-05 ± 5e-06 M, Vmax 2.85 ± 0.47 s^-1, concentration(alpha-D-Glucose 1-phosphate) 1e-06 to 0.0002 M
  alpha-D-Glucose 1-phosphate => alpha-D-Glucose 6-phosphate; concentration(alpha-D-Glucose 1-phosphate) 1e-06 to 0.0002 M, Km(alpha-D-Glucose 1-phosphate) 1.27e-05 ± 3.2e-06 M, Vmax 0.48 ± 0.03 s^-1
  alpha-D-Glucose 1-phosphate => alpha-D-Glucose 6-phosphate; Vmax 1.48 ± 0.08 s^-1, concentration(alpha-D-Glucose 1-phosphate) 1e-06 to 0.0002 M, Km(alpha-D-Glucose 1-phosphate) 1.95e-05 ± 3.9e-06 M
  alpha-D-Glucose 1-phosphate => alpha-D-Glucose 6-phosphate; Km(alpha-D-Glucose 1-phosphate) 2.79e-05 ± 2.7e-06 M, concentration(alpha-D-Glucose 1-phosphate) 1e-06 to 0.0002 M, Vmax 0.02 ± 0.000622 s^-1
Saccharomyces cerevisiae: phosphoglucomutase (EC 5.4.2.2), PRM15 (Q03262). Source: Molecular characterization reveals that YMR278w encoded protein is environmental stress response homologue of Saccharomyces cerevisiae PGM2 (PMID 18042468).
  alpha-D-Glucose 1-phosphate => alpha-D-Glucose 6-phosphate; cofactor Mg2+; recombinant; pH 7.4, 22 °C; concentration(Mg2+) 0.00025 M, concentration(alpha-D-Glucose 1-phosphate) 0 to 0.002 M, Km(alpha-D-Glucose 1-phosphate) 0.002 M, specific enz. activity 3.068e-05 ± 1.167e-07 mol s^-1 g^-1
Solanum tuberosum: phosphoglucomutase (EC 5.4.2.2). Source: Phosphoglucomutase from potato tubers. Chemical and catalytic properties (PMID 31356).
  alpha-D-Glucose 1-phosphate => alpha-D-Glucose 6-phosphate; tissue tuber; activated by Ethylenediaminetetraacetic acid; cofactor Mg2+, alpha-D-Glucose 1,6-bisphosphate; rate law Ping Pong; pH 7.5, 25 °C; concentration(Ethylenediaminetetraacetic acid) 0.0002 M, concentration(Mg2+) 0.01 M, concentration(alpha-D-Glucose 1,6-bisphosphate) 5e-07 to 1e-05 M, concentration(alpha-D-Glucose 1-phosphate) 1e-05 to 0.0001 M, Km(alpha-D-Glucose 1-phosphate) 6e-05 M
  alpha-D-Glucose 1-phosphate => alpha-D-Glucose 6-phosphate; tissue tuber; activated by Ethylenediaminetetraacetic acid; cofactor alpha-D-Glucose 1,6-bisphosphate, Mg2+; rate law Ping Pong; pH 7.5, 25 °C; concentration(Ethylenediaminetetraacetic acid) 0.0002 M, Km(alpha-D-Glucose 1,6-bisphosphate) 1.8e-06 M, concentration(Mg2+) 0.01 M, concentration(alpha-D-Glucose 1,6-bisphosphate) 5e-07 to 1e-05 M, concentration(alpha-D-Glucose 1-phosphate) 1e-05 to 2.5e-05 M
  alpha-D-Glucose 1-phosphate => alpha-D-Glucose 6-phosphate; tissue tuber; activated by Ethylenediaminetetraacetic acid; cofactor Mg2+, alpha-D-Glucose 1,6-bisphosphate; rate law Ping Pong; pH 7.5, 25 °C; concentration(alpha-D-Glucose 1-phosphate) 0 to 0.002 M, Km(alpha-D-Glucose 1-phosphate) 0.00012 M, concentration(alpha-D-Glucose 1,6-bisphosphate) 4e-05 M, concentration(Mg2+) 0.01 M, concentration(Ethylenediaminetetraacetic acid) 0.0002 M
  alpha-D-Glucose 1-phosphate => alpha-D-Glucose 6-phosphate; tissue tuber; activated by Ethylenediaminetetraacetic acid; cofactor Mg2+, alpha-D-Glucose 1,6-bisphosphate; rate law Ping Pong; pH 7.5, 25 °C; Km(alpha-D-Glucose 1,6-bisphosphate) 2.2e-06 M, concentration(alpha-D-Glucose 1-phosphate) 0.002 M, concentration(Mg2+) 0.01 M, concentration(Ethylenediaminetetraacetic acid) 0.0002 M, concentration(alpha-D-Glucose 1,6-bisphosphate) 0 to 4e-05 M
  alpha-D-Glucose 1-phosphate => alpha-D-Glucose 6-phosphate; tissue tuber; activated by Ethylenediaminetetraacetic acid; inhibited by 2,3-Bisphospho-D-glycerate; cofactor alpha-D-Glucose 1,6-bisphosphate, Mg2+; rate law Mixed inhibition; pH 7.5, 25 °C; concentration(Ethylenediaminetetraacetic acid) 0.0002 M, concentration(alpha-D-Glucose 1,6-bisphosphate) 4e-05 M, concentration(alpha-D-Glucose 1-phosphate) 0.002 M, Ki(2,3-Bisphospho-D-glycerate) 4e-05 M, concentration(Mg2+) 0.01 M
  alpha-D-Glucose 1-phosphate => alpha-D-Glucose 6-phosphate; tissue tuber; activated by Ethylenediaminetetraacetic acid; inhibited by D-Fructose 1,6-bisphosphate; cofactor alpha-D-Glucose 1,6-bisphosphate, Mg2+; rate law Mixed inhibition; pH 7.5, 25 °C; concentration(D-Fructose 1,6-bisphosphate) 0 to 0.001 M, concentration(alpha-D-Glucose 1-phosphate) 1.25e-05 to 0.0001 M, concentration(Ethylenediaminetetraacetic acid) 0.0002 M, concentration(Mg2+) 0.01 M, concentration(alpha-D-Glucose 1,6-bisphosphate) 1.25e-06 to 1e-05 M, Ki(D-Fructose 1,6-bisphosphate) 4e-05 M
  alpha-D-Glucose 1-phosphate => alpha-D-Glucose 6-phosphate; tissue tuber; activated by Ethylenediaminetetraacetic acid; inhibited by 2,3-Bisphospho-D-glycerate; cofactor Mg2+, alpha-D-Glucose 1,6-bisphosphate; rate law Mixed inhibition; pH 7.5, 25 °C; concentration(alpha-D-Glucose 1-phosphate) 0.002 M, concentration(Mg2+) 0.01 M, concentration(alpha-D-Glucose 1,6-bisphosphate) 4e-05 M, Ki(2,3-Bisphospho-D-glycerate) 2e-05 M, concentration(Ethylenediaminetetraacetic acid) 0.0002 M
  alpha-D-Glucose 1-phosphate => alpha-D-Glucose 6-phosphate; tissue tuber; activated by Ethylenediaminetetraacetic acid; inhibited by D-Fructose 1,6-bisphosphate; cofactor Mg2+, alpha-D-Glucose 1,6-bisphosphate; rate law Mixed inhibition; pH 7.5, 25 °C; concentration(alpha-D-Glucose 1-phosphate) 0.002 M, concentration(alpha-D-Glucose 1,6-bisphosphate) 4e-05 M, concentration(Mg2+) 0.01 M, Ki(D-Fructose 1,6-bisphosphate) 3.2e-05 M, concentration(Ethylenediaminetetraacetic acid) 0.0002 M